Reaction: 2-bromoacetaldehyde:glutathione S-(formylmethyl)transferase
KEGG reaction R07116

## Equation
2-Bromoacetaldehyde + Glutathione <=> S-(Formylmethyl)glutathione + Hydrobromic acid

## Compounds
Glutathione (C00051, C10H17N3O6S)
Hydrobromic acid (C13645, HBr)
2-Bromoacetaldehyde (C14870, C2H3BrO)
S-(Formylmethyl)glutathione (C14871, C12H19N3O7S)

## Substrate-product pairs
Glutathione / S-(Formylmethyl)glutathione (RC00069)
2-Bromoacetaldehyde / S-(Formylmethyl)glutathione (RC02944)

## Pathways
Metabolism of xenobiotics by cytochrome P450 (map00980)

## Enzymes
glutathione transferase (EC 2.5.1.18)

## Orthologs
glutathione S-transferase (GST, gst, K00799): human GSTO2, GSTA5, GSTT4, GSTA1, GSTA2, GSTA3, GSTA4, GSTM1, GSTM2, GSTM3, GSTM4, GSTM5, GSTP1, GSTT1, GSTT2, MGST1, MGST2, MGST3, GSTT2B, GSTO1; budding yeast GTT1, URE2; Arabidopsis GSTF7, GSTF6, GSTF5, GSTF4, GSTU18, ERD9, GSTU24, GSTU25, GSTU26, GSTU13, GSTU14, GSTF14, GSTU28, GSTU15, GSTU16, AT1G65820, GSTU12, GSTU11, GSTU10, GSTU23, GSTU22, GSTU21, GSTU20, GSTU19, GSTF3, GSTU7, GSTU6, GSTU5, GSTU4, GSTU3, GSTU2, GSTU1, GSTF9, GSTF10, GSTF8, GSTF11, GSTU8, GSTU27, GSTL2, ATGSTF13, GSTF2, GSTL1, GSTL3, GSTF12, GSTT1, GSTT3, GSTT2, GSTU9; E. coli gstB, gstA, yfcF
prostaglandin-H2 D-isomerase / glutathione transferase (HPGDS, K04097): human HPGDS
glutathione S-transferase kappa 1 (GSTK1, K13299): human GSTK1
glutathione S-transferase P (GSTP, K23790): human GSTP1
